00062 - Fatty acid elongation in Parageobacillus thermoglucosidasius
Subsystem of Parageobacillus thermoglucosidasius NCIMB 11955 genome-scale model (BioModels BIOMD0000001084), a genome-scale metabolic model of Parageobacillus thermoglucosidasius. It holds 31 reactions and 13 genes.

1. butanoyl-CoA:acetyl-CoA C-butanoyltransferase (ACACT2), EC 2.3.1.9, 2.3.1.16
   Butanoyl-CoA + Acetyl-CoA ⇌ CoA + 3-Oxohexanoyl-CoA  (cytosol)
   Genes: RTMO02611 or RTMO00176 or RTMO02305 or RTMO01628 or RTMO03780
   Rhea 31111; KEGG R01177; MetaNetX MNXR95196

2. (S)-hydroxyhexanoyl-CoA:NAD+ oxidoreductase (HACD2), EC 1.1.1.35, 1.1.1.211
   (S)-Hydroxyhexanoyl-CoA + NAD+ ⇌ 3-Oxohexanoyl-CoA + NADH + H+  (cytosol)
   Genes: RTMO02306
   Rhea 31143; KEGG R04748; MetaNetX MNXR100543

3. (S)-3-Hydroxybutanoyl-CoA:NAD+ oxidoreductase (HACD1), EC 1.1.1.35
   NAD+ + (S)-3-Hydroxybutanoyl-CoA ⇌ Acetoacetyl-CoA + NADH + H+  (cytosol)
   Genes: RTMO02306
   Rhea 30799; KEGG R01975; MetaNetX MNXR100541

4. Octanoyl-CoA:acetyl-CoA C-acyltransferase (ACACT4m), EC 2.3.1.16
   Acetyl-CoA + Octanoyl-CoA ⇌ CoA + 3-Oxodecanoyl-CoA  (cytosol)
   Genes: RTMO02305 or RTMO02611 or RTMO03780
   Rhea 31087; KEGG R03778; MetaNetX MNXR95198

5. (S)-hydroxydecanoyl-CoA:NAD+ oxidoreductase (HACD4), EC 1.1.1.35, 1.1.1.211
   (S)-Hydroxydecanoyl-CoA + NAD+ ⇌ 3-Oxodecanoyl-CoA + NADH + H+  (cytosol)
   Genes: RTMO02306
   Rhea 31187; KEGG R04743; MetaNetX MNXR100545

6. Lauroyl-CoA:acetyl-CoA C-acyltransferase (ACACT6m), EC 2.3.1.16
   Acetyl-CoA + Lauroyl-CoA ⇌ CoA + 3-Oxotetradecanoyl-CoA  (cytosol)
   Genes: RTMO02305 or RTMO02611 or RTMO03780
   Rhea 31091; KEGG R03858; MetaNetX MNXR95201

7. (S)-3-Hydroxytetradecanoyl-CoA:NAD+ oxidoreductase (HACD6), EC 1.1.1.35, 1.1.1.211
   (S)-3-Hydroxytetradecanoyl-CoA + NAD+ ⇌ 3-Oxotetradecanoyl-CoA + NADH + H+  (cytosol)
   Genes: RTMO02306
   Rhea 31167; KEGG R04739; MetaNetX MNXR100547

8. myristoyl-CoA:acetylCoA C-myristoyltransferase (ACACT7m), EC 2.3.1.155
   Acetyl-CoA + Tetradecanoyl-CoA ⇌ CoA + 3-Oxopalmitoyl-CoA  (cytosol)
   Genes: RTMO02611 or RTMO03780 or RTMO02305
   Rhea 18161; KEGG R03991; MetaNetX MNXR95203

9. (S)-3-Hydroxyhexadecanoyl-CoA:NAD+ oxidoreductase (HACD7), EC 1.1.1.35, 1.1.1.211
   (S)-3-Hydroxyhexadecanoyl-CoA + NAD+ ⇌ 3-Oxopalmitoyl-CoA + NADH + H+  (cytosol)
   Genes: RTMO02306
   Rhea 31159; KEGG R04737; MetaNetX MNXR100548

10. (S)-3-Hydroxydodecanoyl-CoA hydro-lyase (ECOAH5), EC 4.2.1.17, 4.2.1.74
   (S)-3-Hydroxydodecanoyl-CoA ⇌ H2O + 2-trans-Dodecenoyl-CoA  (cytosol)
   Genes: RTMO02614 or RTMO02615 or RTMO02306 or RTMO01440
   Rhea 31075; KEGG R04170; MetaNetX MNXR97890

11. (2S,3S)-3-Hydroxy-2-methylbutanoyl-CoA hydro-liase (ECOAH9ir), EC 4.2.1.17
   (2S,3S)-3-Hydroxy-2-methylbutanoyl-CoA → H2O + 2-Methylbut-2-enoyl-CoA  (cytosol)
   Genes: RTMO02614 or RTMO02615 or RTMO02306 or RTMO01440
   Rhea 31119; KEGG R04204; MetaNetX MNXR97894

12. (S)-3-Hydroxyhexadecanoyl-CoA hydro-lyase (ECOAH7), EC 4.2.1.17, 4.2.1.74
   (S)-3-Hydroxyhexadecanoyl-CoA ⇌ H2O + trans-Hexadec-2-enoyl-CoA  (cytosol)
   Genes: RTMO01440 or RTMO02306 or RTMO02614 or RTMO02615
   Rhea 31163; KEGG R04738; MetaNetX MNXR97892

13. (S)-3-Hydroxytetradecanoyl-CoA hydro-lyase (ECOAH6), EC 4.2.1.17, 4.2.1.74
   (S)-3-Hydroxytetradecanoyl-CoA ⇌ H2O + trans-Tetradec-2-enoyl-CoA  (cytosol)
   Genes: RTMO02614 or RTMO01440 or RTMO02306 or RTMO02615
   Rhea 31171; KEGG R04740; MetaNetX MNXR97891

14. (S)-3-hydroxydodecanoyl-CoA:NAD+ oxidoreductase (HACD5), EC 1.1.1.35, 1.1.1.211
   (S)-3-Hydroxydodecanoyl-CoA + NAD+ ⇌ 3-Oxododecanoyl-CoA + NADH + H+  (cytosol)
   Genes: RTMO02306
   Rhea 31179; KEGG R04741; MetaNetX MNXR100546

15. Decanoyl-CoA:acetyl-CoA C-acyltransferase (ACACT5r_1), EC 2.3.1.16
   Decanoyl-CoA + Acetyl-CoA ⇌ CoA + 3-Oxododecanoyl-CoA  (cytosol)
   Genes: RTMO02611 or RTMO03780 or RTMO02305
   Rhea 31183; KEGG R04742; MetaNetX MNXR95200

16. (S)-Hydroxydecanoyl-CoA hydro-lyase (ECOAH4), EC 4.2.1.17, 4.2.1.74
   (S)-Hydroxydecanoyl-CoA + 3 H+ ⇌ trans-Dec-2-enoyl-CoA + H2O  (cytosol)
   Genes: RTMO02306 or RTMO01440 or RTMO02614 or RTMO02615
   Rhea 31191; KEGG R04744; MetaNetX MNXR97889

17. (S)-hydroxyoctanoyl-CoA:NAD+ oxidoreductase (HACD3), EC 1.1.1.35, 1.1.1.211
   (S)-Hydroxyoctanoyl-CoA + NAD+ ⇌ 3-Oxooctanoyl-CoA + NADH + H+  (cytosol)
   Genes: RTMO02306
   Rhea 31195; KEGG R04745; MetaNetX MNXR100544

18. Hexanoyl-CoA:acetyl-CoA C-acyltransferase (HEXACOAT), EC 2.3.1.16
   Hexanoyl-CoA + Acetyl-CoA ⇌ CoA + 3-Oxooctanoyl-CoA  (cytosol)
   Genes: RTMO02305 or RTMO03780 or RTMO02611
   Rhea 31203; KEGG R04747; MetaNetX MNXR109092

19. (S)-Hydroxyoctanoyl-CoA hydro-lyase (ECOAH3), EC 4.2.1.17, 4.2.1.74
   (S)-Hydroxyoctanoyl-CoA ⇌ H2O + trans-Oct-2-enoyl-CoA  (cytosol)
   Genes: RTMO02614 or RTMO02306 or RTMO02615 or RTMO01440
   Rhea 31199; KEGG R04746; MetaNetX MNXR97888

20. (S)-Hydroxyhexanoyl-CoA hydro-lyase (ECOAH2), EC 4.2.1.17, 4.2.1.74
   (S)-Hydroxyhexanoyl-CoA ⇌ H2O + trans-Hex-2-enoyl-CoA  (cytosol)
   Genes: RTMO01440 or RTMO02614 or RTMO02306 or RTMO02615
   Rhea 30547; KEGG R04749; MetaNetX MNXR97886

21. (S)-3-hydroxybutanoyl-CoA hydro-lyase (ECOAH1), EC 4.2.1.17
   (S)-3-Hydroxybutanoyl-CoA ⇌ H2O + Crotonoyl-CoA  (cytosol)
   Genes: RTMO05997
   KEGG R03026

22. enoyl-CoA hydratase (HBCOAH), EC 4.2.1.17
   H2O + Crotonoyl-CoA + 3 H+ → 3-Hydroxybutanoyl-CoA  (cytosol)
   Genes: RTMO02614 or RTMO01440 or RTMO02615 or RTMO02306
   KEGG R05595; MetaNetX MNXR109706

23. Enoyl-[acyl-carrier-protein] reductase (NADPH) (n-C4:0) (EAR40y), EC 2.3.1.86
   But-2-enoyl-[acyl-carrier + NADPH + H+ → Butyryl-[acp] + NADP+  (cytosol)
   Genes: RTMO12345
   MetaNetX MNXR97864

24. Beta-ketoacyl-ACP synthase (2) (KAS15), EC 2.3.1.180
   Acetyl-CoA + Malonyl-[acyl-carrier + H+ → Acetoacetyl-[acp] + CoA + CO2  (cytosol)
   Genes: RTMO06147
   KEGG R10707; MetaNetX MNXR100913

25. 3-oxoacyl-[acyl-carrier-protein] reductase (n-C4:0) (3OAR40_1), EC 1.1.1.100
   Acetoacetyl-[acp] + NADPH + H+ → NADP+ + (3R)-3-Hydroxybutanoyl-[acyl-carrier  (cytosol)
   Genes: RTMO06146
   KEGG R02767

26. Enoyl-[acyl-carrier-protein] reductase (NADPH) (n-C8:0) (EAR80y), EC 2.3.1.86
   trans-Oct-2-enoyl-[acp] + NADPH + H+ → Octanoyl-[acp] + NADP+  (cytosol)
   Genes: RTMO12345
   MetaNetX MNXR97868

27. Enoyl-[acyl-carrier-protein] reductase (NADPH) (n-C10:0) (EAR100y), EC 2.3.1.86
   trans-Dec-2-enoyl-[acp] + NADPH + H+ → Decanoyl-[acp] + NADP+  (cytosol)
   Genes: RTMO12345
   MetaNetX MNXR97846

28. Enoyl-[acyl-carrier-protein] reductase (NADPH) (n-C12:0) (EAR120y), EC 2.3.1.86
   trans-Dodec-2-enoyl-[acp] + NADPH + H+ → Dodecanoyl-[acyl-carrier + NADP+  (cytosol)
   Genes: RTMO12345
   MetaNetX MNXR97848

29. Enoyl-[acyl-carrier-protein] reductase (NADPH) (n-C14:0) (EAR140y), EC 2.3.1.86
   trans-Tetradec-2-enoyl-[acp] + NADPH + H+ → Tetradecanoyl-[acp] + NADP+  (cytosol)
   Genes: RTMO12345
   MetaNetX MNXR97852

30. Enoyl-[acyl-carrier-protein] reductase (NADPH) (n-C16:0) (EAR160y), EC 1.3.1.10
   trans-Hexadec-2-enoyl-[acp] + NADPH + H+ → Hexadecanoyl-[acp] + NADP+  (cytosol)
   Genes: RTMO12345
   MetaNetX MNXR97856

31. Enoyl-[acyl-carrier-protein] reductase (NADPH) (n-C18:0) (EAR180y), EC 1.3.1.10
   (2E)-Octadecenoyl-[acp] + NADPH + H+ → Octadecanoyl-[acyl-carrier protein] + NADP+  (cytosol)
   Genes: RTMO12345
   MetaNetX MNXR97860

Genes: RTMO02611, RTMO00176, RTMO02305, RTMO01628, RTMO03780, RTMO02306, RTMO02614, RTMO02615, RTMO01440, RTMO05997, RTMO12345, RTMO06146, RTMO06147